MNXR167746: reaction in the MetaNetX namespace

Reaction: 2,3-dioctanoyl-sn-glycerol + H(+) + octanoate = 1,2,3-trioctanoylglycerol + H2O
Mass and charge balanced.
Compounds:
- 2,3-dioctanoyl-sn-glycerol (MNXM146881; chebi:76982), C19H36O5, charge 0, SMILES CCCCCCCC(=O)OC[C@@H](CO)OC(=O)CCCCCCC
- H(+) (MNXM1; mnx:PROTON), H, charge 1, SMILES [H+]
- octanoate (MNXM750; chebi:25646), C8H15O2, charge -1, SMILES CCCCCCCC(=O)[O-]
- 1,2,3-trioctanoylglycerol (MNXM87785; chebi:76978), C27H50O6, charge 0, SMILES CCCCCCCC(=O)OCC(COC(=O)CCCCCCC)OC(=O)CCCCCCC
- H2O (WATER; mnx:WATER), H2O, charge 0, SMILES [H]O[H]

The same reaction in each source database:
- Rhea 40055: 1,2,3-trioctanoylglycerol + H2O = 2,3-dioctanoyl-sn-glycerol + octanoate + H(+)
